iCN718: SER transport
Organism: Acinetobacter baumannii AYE
2 reactions.

reaction | equation | compartment | EC | gene rule | PMID
L-serine transport via ABC system | ATP C10H12N5O13P3 [cytosol] + H2O [cytosol] + L-Serine [extracellular space] → ADP C10H12N5O10P2 [cytosol] + H+ [cytosol] + Phosphate [cytosol] + L-Serine [cytosol] | several | - | - | -
L serine reversible transport via proton symport | H+ [extracellular space] + L-Serine [extracellular space] → H+ [cytosol] + L-Serine [cytosol] | several | - | - | -